# sirohydrochlorin ferrochelatase
KEGG ortholog K03794
Symbol: sirB
EC: 4.99.1.4

Reactions catalysed
- Siroheme + 2 H+ <=> Fe2+ + Sirohydrochlorin (R02864)

Pathways
- Porphyrin metabolism (map00860)
- Metabolic pathways (map01100)
- Biosynthesis of secondary metabolites (map01110)
- Biosynthesis of cofactors (map01240)

Modules
- Siroheme biosynthesis, glutamyl-tRNA => siroheme (M00846)

Functional classification
- Enzymes > 4. Lyases > 4.99  Other lyases > 4.99.1  Sole sub-subclass for lyases that do not belong in the other subclasses > 4.99.1.4  sirohydrochlorin ferrochelatase

Genes in model organisms
- Arabidopsis thaliana (thale cress): SIRB
- Bacillus subtilis subsp. subtilis 168: sirB
- Oryza sativa japonica (Japanese rice): 4329080

Cross-references
- COG: COG2138
- GO: 0004325

References
- Raux E et al. Identification and functional analysis of enzymes required for precorrin-2 dehydrogenation and metal ion insertion in the biosynthesis of sirohaem and cobalamin in Bacillus megaterium. Biochem J 370:505-16 (2003) doi:10.1042/BJ20021443
- Saha K et al. Characterization of the evolutionarily conserved iron-sulfur cluster of sirohydrochlorin ferrochelatase from Arabidopsis thaliana. Biochem J 444:227-37 (2012) doi:10.1042/BJ20111993
